Relations of Homo sapiens SRD5A1 in Comparative Toxicogenomics Database, through Pathway Commons
Gene-to-gene relations here were derived automatically, often by joining two papers through a shared chemical. They need not mean that one gene acts on the other.

SRD5A1 catalyses a step that follows the step catalysed by ADCYAP1 [PMID 19926922, 23183084, 25463305]; ADCYAP1R1 [PMID 19926922, 23183084, 25463305]; ADIPOQ [PMID 19081562, 23183084, 25463305]; AKR1C4 [PMID 21570127, 23183084, 25463305]; BMP2 [PMID 20639315, 23183084, 23313114, 25463305]; CGA [PMID 1944596, 2197970, 2339109, 8075637, 8547185, 9208814 and 5 more]; CGB3 [PMID 16085667, 18191855, 18832102, 19368227, 19541795, 20130263 and 13 more]; CGB5 [PMID 16085667, 18191855, 18832102, 19368227, 19541795, 20130263 and 13 more]; CGB8 [PMID 16085667, 18191855, 18832102, 19368227, 19541795, 20130263 and 13 more]; CRH [PMID 17170093, 23183084, 25463305]; CX3CL1 [PMID 18292196, 23183084, 25463305]; CYP11A1 [PMID 11502818, 15819722, 23183084, 25463305]; F2 [PMID 22207716, 23183084, 25463305]; F2R [PMID 22207716, 23183084, 25463305]; F2RL3 [PMID 22207716, 23183084, 25463305]; FGF9 [PMID 22798350, 22872763, 23183084, 25463305]; FSHB [PMID 17099214, 17656051, 18325989, 18511507, 18535249, 19081562 and 14 more]; GNRH1 [PMID 19261682, 23183084, 25463305]; GSTA1 [PMID 23183084, 23650189, 25463305]; GSTA3 [PMID 18426392, 23183084, 23650189, 25463305]; HSD3B1 [PMID 1401999, 1673569, 1920284, 2066113, 2082186, 2139411 and 10 more]; IGF1 [PMID 17656051, 19081562, 21239528, 21315524, 21885231, 22798350 and 4 more]; LEP [PMID 19849856, 23183084, 25463305]; LEPR [PMID 19849856, 23183084, 25463305]; LHB [PMID 1944596, 2197970, 2339109, 8075637, 8547185, 9208814 and 16 more].
SRD5A1 catalyses a step that follows the step catalysed by NAMPT [PMID 23183084, 23315983, 25463305]; NOG [PMID 20639315, 23183084, 25463305]; NR5A1 [PMID 20045459, 23183084, 25463305]; PAEP [PMID 15852231, 23183084, 25463305]; PAPPA [PMID 20130263, 23183084, 25463305]; POMC [PMID 1944596, 2197970, 2339109, 8075637, 8547185, 9208814 and 6 more]; PRL [PMID 12650681, 23183084, 25463305]; RAD50 [PMID 21520325, 23183084, 25463305]; SMAD2 [PMID 23183084, 25463305]; SMAD3 [PMID 23183084, 25463305]; TGFB1 [PMID 18511507, 23183084, 25463305]; TNF [PMID 16891052, 19092986, 23183084, 25463305]; VIP [PMID 19926922, 23183084, 25463305].
SRD5A1 catalyses a step that precedes the step catalysed by AKR1C1 [PMID 2339109, 7382504, 10998348, 11995921, 12604236, 23183084 and 1 more]; AKR1C2 [PMID 2339109, 7382504, 11514561, 11995921, 12416991, 12604236 and 3 more]; AKR1C4 [PMID 2339109, 7382504, 7650035, 10998348, 12604236, 14643063 and 2 more]; CYP17A1 [PMID 14522586, 23183084, 25463305].
SRD5A1 changes the state of GABRA1 [PMID 12957225, 25463305, 29038840]; GABRA2 [PMID 12957225, 25463305, 29038840]; GABRA4 [PMID 12957225, 25463305, 29038840]; GABRA6 [PMID 12957225, 25463305, 29038840]; GABRB1 [PMID 12957225, 25463305, 29038840]; GABRB2 [PMID 12957225, 25463305, 29038840]; GABRB3 [PMID 12957225, 25463305, 29038840]; GABRD [PMID 12957225, 25463305, 29038840]; GABRG2 [PMID 12957225, 25463305, 29038840]; HSD17B10 [PMID 12957225, 25463305, 25526675]; NR1I2 [PMID 16054614, 21291553, 23183084, 25463305].
SRD5A1 controls consumption of progesterone [PMID 2339109, 12957225, 23183084, 25463305].
SRD5A1 controls expression of CPD [PMID 21688280].
SRD5A1 controls production of 3alpha-hydroxy-5beta-pregnan-20-one [PMID 12957225, 25463305]; 5alpha-Pregnan-20alpha-ol-3-one [PMID 25463305]; 5alpha-pregnane-3,20-dione [PMID 2339109, 23183084, 25463305].
SRD5A1 has its expression controlled by AR [PMID 25324206].
SRD5A1 is affected by 17beta-hydroxy-5alpha-androstan-3-one [PMID 25324206, 25454221, 29556062]; 2-methylcholine [PMID 21179406]; Arsenic Trioxide [PMID 19769630]; acrylamide [PMID 32763439]; afimoxifene [PMID 16849584]; all-trans-retinoic acid [PMID 33167477]; antimycin A [PMID 33512557]; azoxystrobin [PMID 33512557]; cadmium atom [PMID 24376830]; copper(II) sulfate [PMID 19549813]; doxorubicin [PMID 29803840]; dutasteride [PMID 16806904, 18559427, 20564326]; dydrogesterone [PMID 23183084]; finasteride [PMID 8142312, 8689240, 12736327, 17499997, 20359488, 23523586 and 1 more]; fluoroethene [PMID 8689240]; hydroxyflutamide [PMID 29556062]; isotretinoin [PMID 20436886]; lead(0) [PMID 28903495]; picoxystrobin [PMID 33512557]; piperidine [PMID 10896124]; progesterone [PMID 23183084]; silicon dioxide [PMID 25351596]; sunitinib [PMID 31533062]; tebufenpyrad [PMID 33512557]; testosterone [PMID 22009729, 22131296, 23523586, 33359661].
SRD5A1 is affected by tributylstannane [PMID 12231121, 23523586]; urethane [PMID 28818685]; vinclozolin [PMID 25324206].